Reaction: allocryptopine + [Oxidized NADPH---hemoprotein reductase] + H2O = [Reduced NADPH---hemoprotein reductase] + (S)-cis-N-methylcanadine + O2
Not balanced or not checked.
Compounds:
- allocryptopine (MNXM3902; chebi:17390), C21H23NO5, charge 0, SMILES COC1=CC=C2CC(=O)C3=C(C=C4OCOC4=C3)CCN(C)CC2=C1OC
- [Oxidized NADPH---hemoprotein reductase] (MNXM729103; keggC:C03161)
- H2O (WATER; mnx:WATER), H2O, charge 0, SMILES [H]O[H]
- [Reduced NADPH---hemoprotein reductase] (MNXM728239; keggC:C03024)
- (S)-cis-N-methylcanadine (MNXM732956; chebi:50540), C21H24NO4, charge 1, SMILES COC1=CC=C2C[C@H]3C4=CC5=C(C=C4CC[N@@+]3(C)CC2=C1OC)OCO5
- O2 (MNXM735438; chebi:15379), O2, charge 0, SMILES O=O

The same reaction in each source database:
- KEGG: (S)-cis-N-Methylcanadine + [Reduced NADPH---hemoprotein reductase] + Oxygen <=> Allocryptopine + [Oxidized NADPH---hemoprotein reductase] + H2O

Names: (S)-cis-N-methylcanadine,[reduced NADPH---hemoprotein reductase]:oxygen oxidoreductase (14-hydroxylating); methyltetrahydroprotoberberine 14-monooxygenase
EC numbers: 1.14.14.97 (methyltetrahydroprotoberberine 14-monooxygenase)
Source identifiers: KEGG R03842
MetaNetX MNXR148404
